Subunit: MMAB
Organism: Homo sapiens

Complexes listed under this subunit:
MMAB x3 [PDB; PDB:6d5k, PDB:2idx, PDB:7ruu, PDB:6d5x, PDB:7ruv, PDB:7rut]